Regulated entity: INSIG2
Type: protein
Organism: Homo sapiens
Identifier: Q9Y5U4
Protein name: Insulin-induced gene 2 protein

Curated causal relations that act on it:
ELK4 (ETS domain-containing protein Elk-4) increases the expression of INSIG2 by transcriptional regulation.
  Evidence (PMID 20145255; Homo sapiens, Hep-G2 cell): Under these conditions, a significant reduction in INSIG2 expression was only observed when SAP1a siRNA was used. These observations provide supporting evidence that SAP1a may be one of the transactivators of the human INSIG2 promoter.

AKT (protein family: AKT1, AKT2, AKT3) represses the expression of INSIG2 (indirect).
  Evidence (PMID 21723501; Mus musculus): MTORC1 activation is not sufficient to stimulate hepatic SREBP1c in the absence of Akt signaling, revealing the existence of an additional downstream pathway also required for this induction. We provide evidence that this mTORC1-independent pathway involves Akt-mediated suppression of Insig2a, a liver-specific transcript encoding the SREBP1c inhibitor INSIG2.

AKT (protein family: AKT1, AKT2, AKT3) down-regulates the activity of INSIG2 (indirect).
  Evidence (PMID 21723501; Mus musculus, liver): MTORC1 activation is not sufficient to stimulate hepatic SREBP1c in the absence of Akt signaling, revealing the existence of an additional downstream pathway also required for this induction. We provide evidence that this mTORC1-independent pathway involves Akt-mediated suppression of Insig2a, a liver-specific transcript encoding the SREBP1c inhibitor INSIG2.

RNF139 (E3 ubiquitin-protein ligase RNF139) down-regulates the quantity of INSIG2 by ubiquitination.
  Evidence (PMID 20068067; Homo sapiens, HEK-293 cell): Induction of TRC8 destabilized the precursor forms of the transcription factors SREBP-1 and SREBP-2. TRC8 destablizes SREBP precursors in a RING and proteasome-dependent manner